FAD biosynthesis in Natronomonas pharaonis (strain ATCC 35678 / DSM 2160 / CIP 103997 / JCM 8858 / NBRC 14720 / NCIMB 2260 / Gabara) (Halobacterium pharaonis)

Class: Cofactor biosynthesis

Sub-pathway: FAD from FMN
Step 1 of 1: FAD synthase, gene ribL (NP_3220A), UniProt Q3IQ95, EC 2.7.7.2
  FMN + ATP + H(+) = FAD + diphosphate [RHEA:17237]
  Cofactors: a divalent metal cation
  Evidence for the pathway: by sequence model
